Organism: Homo sapiens

Ligands in cell-cell communication lists:
NPY (Pro-neuropeptide Y): listed by Baccin 2019 (via LIANA), CellChatDB (via LIANA), CellChatDB v2, CellPhoneDB v5, CellTalkDB, Cellinker (via LIANA), ConnectomeDB2025, EMBRACE (via LIANA), Guide to Pharmacology (via LIANA), HPMR (via LIANA), LIANA consensus, LRdb, NeuronChatDB, NicheNet v1, NicheNet v2, OmniPath ligrecextra, Pavlicev 2017, Ramilowski 2015, connectomeDB2020, iTALK; NPY signalling; secreted signaling; KEGG: hsa04080; Signaling by Pro-neuregulin; ligand-receptor; Neuropeptide; secreted ligand; literature supported; stimulation; PMID 8824284, 12417094, 12007534, 15966750, 11825645
PPY (Pancreatic polypeptide prohormone): listed by Baccin 2019 (via LIANA), CellChatDB (via LIANA), CellChatDB v2, CellPhoneDB (via LIANA), CellPhoneDB v5, CellTalkDB, Cellinker (via LIANA), ConnectomeDB2025, EMBRACE (via LIANA), Guide to Pharmacology (via LIANA), LIANA consensus, LRdb, NicheNet v1, NicheNet v2, OmniPath ligrecextra, Pavlicev 2017, Ramilowski 2015, connectomeDB2020, iTALK; NPY signalling; secreted signaling; KEGG: hsa04080; Signaling by Peptide YY; ligand-receptor; secreted ligand; literature supported; stimulation; PMID 8824284
PYY (Peptide YY): listed by Baccin 2019 (via LIANA), CellChatDB (via LIANA), CellChatDB v2, CellPhoneDB (via LIANA), CellPhoneDB v5, CellTalkDB, Cellinker (via LIANA), ConnectomeDB2025, EMBRACE (via LIANA), LIANA consensus, LRdb, NicheNet v1, NicheNet v2, OmniPath ligrecextra, Pavlicev 2017, Qiao 2014, Ramilowski 2015, connectomeDB2020, iTALK; NPY signalling; secreted signaling; KEGG: hsa04080; Signaling by Peptide YY; ligand-receptor; secreted ligand; inferred from the human pair; literature supported; stimulation; PMID 11825645, 12665544
(-)-Morphine: listed by MetaLinksDB; metabolite binding; score 382
2-Arachidonyl Glycerol ether: listed by MetaLinksDB; metabolite binding; score 205
AGT (Angiotensinogen): listed by NicheNet v1; predicted
ANXA1 (Annexin A1): listed by NicheNet v1; predicted
APLN (Apelin): listed by NicheNet v1; predicted
APP (Amyloid-beta precursor protein): listed by NicheNet v1; predicted
Acetaldehyde: listed by MetaLinksDB; metabolite binding; score 322
Acetylcholine: listed by MetaLinksDB; metabolite activation; score 921
Adenosine: listed by MetaLinksDB; metabolite binding; score 921
Alfentanil: listed by MetaLinksDB; metabolite binding; score 273
Amitriptyline: listed by MetaLinksDB; metabolite binding; score 286
Amoxapine: listed by MetaLinksDB; metabolite binding; score 214
Amphetamine: listed by MetaLinksDB; metabolite binding; score 275
Anandamide: listed by MetaLinksDB; metabolite binding; score 211
C3 (Complement C3): listed by NicheNet v1; predicted
C5 (Complement C5): listed by NicheNet v1; predicted
CCL19 (C-C motif chemokine 19): listed by NicheNet v1; predicted
CCL20 (C-C motif chemokine 20): listed by NicheNet v1; predicted
CCL21 (C-C motif chemokine 21): listed by NicheNet v1; predicted
CCL25 (C-C motif chemokine 25): listed by NicheNet v1; predicted
CCL27 (C-C motif chemokine 27): listed by NicheNet v1; predicted
CCL28 (C-C motif chemokine 28): listed by NicheNet v1; predicted
CCL5 (C-C motif chemokine 5): listed by NicheNet v1; predicted
CORT (Cortistatin): listed by NicheNet v1; predicted
CXCL10 (C-X-C motif chemokine 10): listed by NicheNet v1; predicted
CXCL11 (C-X-C motif chemokine 11): listed by NicheNet v1; predicted
CXCL12 (Stromal cell-derived factor 1): listed by NicheNet v1; predicted
CXCL13 (C-X-C motif chemokine 13): listed by NicheNet v1; predicted
CXCL16 (C-X-C motif chemokine 16): listed by NicheNet v1; predicted
CXCL2 (C-X-C motif chemokine 2): listed by NicheNet v1; predicted
CXCL3 (C-X-C motif chemokine 3): listed by NicheNet v1; predicted
CXCL5 (C-X-C motif chemokine 5): listed by NicheNet v1; predicted
CXCL6 (C-X-C motif chemokine 6): listed by NicheNet v1; predicted
CXCL9 (C-X-C motif chemokine 9): listed by NicheNet v1; predicted
Carvedilol: listed by MetaLinksDB; metabolite binding; score 274
Chlorpromazine: listed by MetaLinksDB; metabolite binding; score 267
Ciprofloxacin: listed by MetaLinksDB; metabolite binding; score 282
Clenbuterol: listed by MetaLinksDB; metabolite binding; score 276
Cyclohexylamine: listed by MetaLinksDB; metabolite binding; score 307
D-Mannose: listed by MetaLinksDB; metabolite binding; score 322
Desipramine: listed by MetaLinksDB; metabolite binding; score 280
Dopamine: listed by MetaLinksDB; metabolite binding; score 930
GAL (Galanin peptides): listed by NicheNet v1; predicted
Glycine: listed by MetaLinksDB; metabolite binding; score 283
HEBP1 (Heme-binding protein 1): listed by NicheNet v1; predicted
Histamine: listed by MetaLinksDB; metabolite binding; score 935; metabolite activation
INSL5 (Insulin-like peptide INSL5): listed by NicheNet v1; predicted
KNG1 (Kininogen-1): listed by NicheNet v1; predicted
MG(0:0/20:4(5Z,8Z,11Z,14Z)/0:0): listed by MetaLinksDB; metabolite binding; score 910
NMS (Neuromedin-S): listed by NicheNet v1; predicted
NMU (Neuromedin-U): listed by NicheNet v1; predicted
NPB (Neuropeptide B): listed by NicheNet v1; predicted
NPW (Neuropeptide W): listed by NicheNet v1; predicted
Norepinephrine: listed by MetaLinksDB; metabolite binding; score 932
Nortriptyline: listed by MetaLinksDB; metabolite binding; score 286
Oxymetazoline: listed by MetaLinksDB; metabolite binding; score 270
PA(16:0/16:0): listed by MetaLinksDB; metabolite binding; score 322
PDYN (Proenkephalin-B): listed by NicheNet v1; predicted
PE(16:0/16:0): listed by MetaLinksDB; metabolite binding; score 322
PENK (Proenkephalin-A): listed by NicheNet v1; predicted
PF4 (Platelet factor 4): listed by NicheNet v1; predicted
PMCH (Pro-MCH): listed by NicheNet v1; predicted
PNOC (Prepronociceptin): listed by NicheNet v1; predicted
POMC (Pro-opiomelanocortin): listed by NicheNet v1; predicted
PPBP (Platelet basic protein): listed by NicheNet v1; predicted
Palmitic acid: listed by MetaLinksDB; metabolite binding; score 467; metabolite activation
Polyoxyethylene 40 monostearate: listed by MetaLinksDB; metabolite binding; score 287
Prazosin: listed by MetaLinksDB; metabolite binding; score 366
Prostaglandin E1: listed by MetaLinksDB; metabolite binding; score 271
Prostaglandin E2: listed by MetaLinksDB; metabolite binding; score 928
RLN3 (Relaxin-3): listed by NicheNet v1; predicted
Retinal: listed by MetaLinksDB; metabolite binding; score 322
SAA1 (Serum amyloid A-1 protein): listed by NicheNet v1; predicted
SST (Somatostatin): listed by NicheNet v1; predicted
Serotonin: listed by MetaLinksDB; metabolite binding; score 928
Tamsulosin: listed by MetaLinksDB; metabolite binding; score 325
Thioproperazine: listed by MetaLinksDB; metabolite binding; score 275
Thymidine: listed by MetaLinksDB; metabolite binding; score 205
Trazodone: listed by MetaLinksDB; metabolite binding; score 209
Trehalose: listed by MetaLinksDB; metabolite binding; score 322
Valsartan: listed by MetaLinksDB; metabolite binding; score 417; metabolite activation
beta-Ionone: listed by MetaLinksDB; metabolite binding; score 322

Receptor: NPY5R
Protein name: Neuropeptide Y receptor type 5